Reaction: H2O + Peptide <-> L-Proline + Peptide (SABIO-RK)
Pathways: Arginine and proline metabolism; Metabolic pathways
KEGG Reaction: R00135